A compound

Properties
* Formula: C16H12NO3
* Exact mass: 266.0817
* Mol weight: 266.27

The compound described above: Ungeremine
KEGG compound C12189

Cross-references
* CAS: 2121-12-2
* PubChem: 14335
* ChEBI: 32277
* KNApSAcK: C00029172
* J-GLOBAL: J489.734J
